5-methoxycarbonylmethyl-2-thiouridine-tRNA biosynthesis in Aspergillus niger (strain ATCC MYA-4892 / CBS 513.88 / FGSC A1513)

Class: tRNA modification

Member: Cytoplasmic tRNA 2-thiolation protein 2, gene ncs2, UniProt A2R475
  Location: Cytoplasm
  Function: Plays a central role in 2-thiolation of mcm(5)S(2)U at tRNA wobble positions of tRNA(Lys), tRNA(Glu) and tRNA(Gln). May act by forming a heterodimer with ncs6 that ligates sulfur from thiocarboxylated urm1 onto the uridine of tRNAs at wobble position. Prior mcm(5) tRNA modification by the elongator complex is required for 2-thiolation. May also be involved in protein urmylation.
  Evidence for the pathway: by sequence model
Member: Cytoplasmic tRNA 2-thiolation protein 1, gene ncs6, UniProt A2Q879, EC 2.7.7.-
  Location: Cytoplasm
  Function: Plays a central role in 2-thiolation of mcm(5)S(2)U at tRNA wobble positions of tRNA(Lys), tRNA(Glu) and tRNA(Gln). Directly binds tRNAs and probably acts by catalyzing adenylation of tRNAs, an intermediate required for 2-thiolation. It is unclear whether it acts as a sulfurtransferase that transfers sulfur from thiocarboxylated urm1 onto the uridine of tRNAs at wobble position. Prior mcm(5) tRNA modification by the elongator complex is required for 2-thiolation. May also be involved in protein urmylation.
  Evidence for the pathway: by sequence model
Member: Adenylyltransferase and sulfurtransferase uba4, gene uba4, UniProt A2R3H4, EC 2.7.7.80, 2.8.1.11
  [molybdopterin-synthase sulfur-carrier protein]-C-terminal Gly-Gly + ATP + H(+) = [molybdopterin-synthase sulfur-carrier protein]-C-terminal Gly-Gly-AMP + diphosphate [RHEA:43616]
  [molybdopterin-synthase sulfur-carrier protein]-C-terminal Gly-Gly-AMP + S-sulfanyl-L-cysteinyl-[cysteine desulfurase] + AH2 = [molybdopterin-synthase sulfur-carrier protein]-C-terminal-Gly-aminoethanethioate + L-cysteinyl-[cysteine desulfurase] + A + AMP + 2 H(+) [RHEA:48612]
  Cofactors: Zn(2+)
  Location: Cytoplasm, cytosol
  Function: Plays a central role in 2-thiolation of mcm(5)S(2)U at tRNA wobble positions of cytosolic tRNA(Lys), tRNA(Glu) and tRNA(Gln). Also essential during biosynthesis of the molybdenum cofactor. Acts by mediating the C-terminal thiocarboxylation of sulfur carriers urm1 and mocs2a. Its N-terminus first activates urm1 and mocs2a as acyl-adenylates (-COAMP), then the persulfide sulfur on the catalytic cysteine is transferred to urm1 and mocs2a to form thiocarboxylation (-COSH) of their C-terminus. The reaction probably involves hydrogen sulfide that is generated from the persulfide intermediate and that acts as a nucleophile towards urm1 and mocs2a. Subsequently, a transient disulfide bond is formed. Does not use thiosulfate as sulfur donor; nfs1 probably acting as a sulfur donor for thiocarboxylation reactions (By similarity).
  Evidence for the pathway: by sequence model
